Pathway figure: Pathways and functions of Cu in cellular processes
Paper: The clinical implications of zinc and copper levels in COPD patients: a narrative review. Ali Noradini, et al. Ann Med Surg (Lond). 2025 Dec;87(12). PMC12689105, F2
Candidate Homo sapiens genes, from OCR of the figure and alias matching: SOD1, COX17, CCS

Caption: Pathways and functions of Cu in cellular processes. The roles of Cu were depicted in cellular pathways, including the secretory pathway, the SOD1 pathway, and the mitochondrial pathway
